iEcolC_1368: Glycerophospholipid Metabolism (part 2 of 2)
Organism: Escherichia coli ATCC 8739
246 reactions and 24 genes.

125. 2-acyl-glycerophospho-glycerol acyltransferase (n-C18:1)
   2-Acyl-sn-glycero-3-phosphoglycerol (n-C18:1) + ATP + Octadecenoate (n-C18:1) => AMP + Phosphatidylglycerol (dioctadec-11-enoyl, n-C18:1) + Diphosphate  (cytosol)
   Genes: EcolC_0879
   MetaNetX MNXR94777

126. Aldose reductase (acetol)
   Acetol cytosol + H+ + NADH => (R)-Propane-1,2-diol + NAD+  (cytosol)
   Genes: EcolC_4070
   MetaNetX MNXR95790

127. Glycerophosphodiester phosphodiesterase (Glycerophosphocholine), EC 3.1.4.46, 3.1.4.2
   Sn-Glycero-3-phosphocholine + H2O => Choline + Glycerol 3-phosphate + H+  (cytosol)
   Genes: EcolC_0267
   Rhea 16061, 16063; KEGG R01030; MetaNetX MNXR100410

128. Glycerophosphodiester phosphodiesterase (Glycerophosphocholine), EC 3.1.4.46, 3.1.4.2
   Sn-Glycero-3-phosphocholine + H2O => Choline + Glycerol 3-phosphate + H+  (periplasm)
   Genes: EcolC_1412
   Rhea 16061, 16063; KEGG R01030; MetaNetX MNXR100410

129. Glycerophosphodiester phosphodiesterase (Glycerophosphoserine), EC 3.1.4.46
   Glycerophosphoserine + H2O => Glycerol 3-phosphate + H+ + L-Serine  (cytosol)
   Genes: EcolC_0267
   Rhea 29877, 29875; MetaNetX MNXR100412

130. Glycerophosphodiester phosphodiesterase (Glycerophosphoserine), EC 3.1.4.46
   Glycerophosphoserine + H2O => Glycerol 3-phosphate + H+ + L-Serine  (periplasm)
   Genes: EcolC_1412
   Rhea 29877, 29875; MetaNetX MNXR100412

131. Glycerophosphodiester phosphodiesterase (Glycerophosphoinositol), EC 3.1.4.44
   Sn-Glycero-3-phospho-1-inositol + H2O => Glycerol 3-phosphate + H+ + Myo-Inositol  (cytosol)
   Genes: EcolC_0267
   Rhea 16502, 16501; KEGG R01193; MetaNetX MNXR100414

132. Glycerophosphodiester phosphodiesterase (Glycerophosphoinositol), EC 3.1.4.44
   Sn-Glycero-3-phospho-1-inositol + H2O => Glycerol 3-phosphate + H+ + Myo-Inositol  (periplasm)
   Genes: EcolC_1412
   Rhea 16502, 16501; KEGG R01193; MetaNetX MNXR100414

133. Lysophospholipase L2 (2-acylglycerophosphoethanolamine, n-C14:0)
   2-Acyl-sn-glycero-3-phosphoethanolamine (n-C14:0) + H2O => Sn-Glycero-3-phosphoethanolamine + H+ + Tetradecanoate (n-C14:0)  (cytosol)
   Genes: EcolC_4183
   MetaNetX MNXR101184

134. Lysophospholipase L2 (2-acylglycerophosphoethanolamine, n-C14:1)
   2-Acyl-sn-glycero-3-phosphoethanolamine (n-C14:1) + H2O => Sn-Glycero-3-phosphoethanolamine + H+ + Tetradecenoate (n-C14:1)  (cytosol)
   Genes: EcolC_4183
   MetaNetX MNXR101185

135. Lysophospholipase L2 (2-acylglycerophosphoethanolamine, n-C16:0), EC 3.1.1.5
   2-Acyl-sn-glycero-3-phosphoethanolamine (n-C16:0) + H2O => Sn-Glycero-3-phosphoethanolamine + H+ + Hexadecanoate (n-C16:0)  (cytosol)
   Genes: EcolC_4183
   MetaNetX MNXR101186

136. Lysophospholipase L2 (2-acylglycerophosphoethanolamine, n-C16:1)
   2-Acyl-sn-glycero-3-phosphoethanolamine (n-C16:1) + H2O => Sn-Glycero-3-phosphoethanolamine + H+ + Hexadecenoate (n-C16:1)  (cytosol)
   Genes: EcolC_4183
   MetaNetX MNXR101187

137. Lysophospholipase L2 (2-acylglycerophosphoethanolamine, n-C18:0), EC 3.1.1.5
   2-Acyl-sn-glycero-3-phosphoethanolamine (n-C18:0) + H2O => Sn-Glycero-3-phosphoethanolamine + H+ + Octadecanoate (n-C18:0)  (cytosol)
   Genes: EcolC_4183
   MetaNetX MNXR101188

138. Lysophospholipase L2 (2-acylglycerophosphoethanolamine, n-C18:1)
   2-Acyl-sn-glycero-3-phosphoethanolamine (n-C18:1) + H2O => Sn-Glycero-3-phosphoethanolamine + H+ + Octadecenoate (n-C18:1)  (cytosol)
   Genes: EcolC_4183
   MetaNetX MNXR101189

139. Lysophospholipase L2 (2-acylglycerophosphoglycerol, n-C12:0)
   2-Acyl-sn-glycero-3-phosphoglycerol (n-C12:0) + H2O => Dodecanoate (n-C12:0) + Glycerophosphoglycerol + H+  (cytosol)
   Genes: EcolC_4183
   MetaNetX MNXR101190

140. Lysophospholipase L2 (2-acylglycerophosphoglycerol, n-C14:0)
   2-Acyl-sn-glycero-3-phosphoglycerol (n-C14:0) + H2O => Glycerophosphoglycerol + H+ + Tetradecanoate (n-C14:0)  (cytosol)
   Genes: EcolC_4183
   MetaNetX MNXR101191

141. Lysophospholipase L2 (2-acylglycerophosphoglycerol, n-C14:1)
   2-Acyl-sn-glycero-3-phosphoglycerol (n-C14:1) + H2O => Glycerophosphoglycerol + H+ + Tetradecenoate (n-C14:1)  (cytosol)
   Genes: EcolC_4183
   MetaNetX MNXR101192

142. Lysophospholipase L2 (2-acylglycerophosphoglycerol, n-C16:0)
   2-Acyl-sn-glycero-3-phosphoglycerol (n-C16:0) + H2O => Glycerophosphoglycerol + H+ + Hexadecanoate (n-C16:0)  (cytosol)
   Genes: EcolC_4183
   MetaNetX MNXR101193

143. Lysophospholipase L2 (2-acylglycerophosphoglycerol, n-C16:1)
   2-Acyl-sn-glycero-3-phosphoglycerol (n-C16:1) + H2O => Glycerophosphoglycerol + H+ + Hexadecenoate (n-C16:1)  (cytosol)
   Genes: EcolC_4183
   MetaNetX MNXR101194

144. Lysophospholipase L2 (2-acylglycerophosphoglycerol, n-C18:0)
   2-Acyl-sn-glycero-3-phosphoglycerol (n-C18:0) + H2O => Glycerophosphoglycerol + H+ + Octadecanoate (n-C18:0)  (cytosol)
   Genes: EcolC_4183
   MetaNetX MNXR101195

145. Lysophospholipase L2 (2-acylglycerophosphoglycerol, n-C18:1)
   2-Acyl-sn-glycero-3-phosphoglycerol (n-C18:1) + H2O => Glycerophosphoglycerol + H+ + Octadecenoate (n-C18:1)  (cytosol)
   Genes: EcolC_4183
   MetaNetX MNXR101196

146. Lysophospholipase L2 (2-acylglycerophosphotidate, n-C12:0), EC 3.1.1.5
   2-dodecanoyl-sn-glycerol 3-phosphate + H2O => Dodecanoate (n-C12:0) + Glycerol 3-phosphate + 2 H+  (cytosol)
   Genes: EcolC_4183
   MetaNetX MNXR101162

147. Lysophospholipase L2 (2-acylglycerophosphotidate, n-C14:0), EC 3.1.1.5
   2-tetradecanoyl-sn-glycerol 3-phosphate + H2O => Glycerol 3-phosphate + 2 H+ + Tetradecanoate (n-C14:0)  (cytosol)
   Genes: EcolC_4183
   MetaNetX MNXR101163

148. Lysophospholipase L2 (2-acylglycerophosphotidate, n-C14:1), EC 3.1.1.5
   2-tetradec-7-enoyl-sn-glycerol 3-phosphate + H2O => Glycerol 3-phosphate + 2 H+ + Tetradecenoate (n-C14:1)  (cytosol)
   Genes: EcolC_4183
   MetaNetX MNXR101164

149. Lysophospholipase L2 (2-acylglycerophosphotidate, n-C16:0), EC 3.1.1.5
   2-hexadecanoyl-sn-glycerol 3-phosphate + H2O => Glycerol 3-phosphate + 2 H+ + Hexadecanoate (n-C16:0)  (cytosol)
   Genes: EcolC_4183
   MetaNetX MNXR101165

150. Lysophospholipase L2 (2-acylglycerophosphotidate, n-C16:1)
   2-hexadec-9-enoyl-sn-glycerol 3-phosphate + H2O => Glycerol 3-phosphate + 2 H+ + Hexadecenoate (n-C16:1)  (cytosol)
   Genes: EcolC_4183
   MetaNetX MNXR101166

151. Lysophospholipase L2 (2-acylglycerophosphotidate, n-C18:0), EC 3.1.1.5
   2-octadecanoyl-sn-glycerol 3-phosphate + H2O => Glycerol 3-phosphate + 2 H+ + Octadecanoate (n-C18:0)  (cytosol)
   Genes: EcolC_4183
   MetaNetX MNXR101167

152. Lysophospholipase L2 (2-acylglycerophosphotidate, n-C18:1)
   2-octadec-11-enoyl-sn-glycerol 3-phosphate + H2O => Glycerol 3-phosphate + 2 H+ + Octadecenoate (n-C18:1)  (cytosol)
   Genes: EcolC_4183
   MetaNetX MNXR101168

153. Lysophospholipase L2 (2-acylglycerophosphoethanolamine, n-C12:0)
   2-Acyl-sn-glycero-3-phosphoethanolamine (n-C12:0) + H2O => Dodecanoate (n-C12:0) + Sn-Glycero-3-phosphoethanolamine + H+  (cytosol)
   Genes: EcolC_4183
   MetaNetX MNXR101183

154. Phospholipase A1 (phosphatidylethanolamine, n-C12:0) (periplasm)
   H2O + Phosphatidylethanolamine (didodecanoyl, n-C12:0) => 2-Acyl-sn-glycero-3-phosphoethanolamine (n-C12:0) + Dodecanoate (n-C12:0) + H+  (periplasm)
   Genes: EcolC_4187
   MetaNetX MNXR102974

155. Phospholipase A1 (phosphatidylethanolamine, n-C14:0) (periplasm)
   H2O + Phosphatidylethanolamine (ditetradecanoyl, n-C14:0) => 2-Acyl-sn-glycero-3-phosphoethanolamine (n-C14:0) + H+ + Tetradecanoate (n-C14:0)  (periplasm)
   Genes: EcolC_4187
   MetaNetX MNXR102975

156. Phospholipase A1 (phosphatidylethanolamine, n-C14:1) (periplasm)
   H2O + Phosphatidylethanolamine (ditetradec-7-enoyl, n-C14:1) => 2-Acyl-sn-glycero-3-phosphoethanolamine (n-C14:1) + H+ + Tetradecenoate (n-C14:1)  (periplasm)
   Genes: EcolC_4187
   MetaNetX MNXR102976

157. Phospholipase A1 (phosphatidylethanolamine, n-C16:0) (periplasm), EC 3.1.1.32
   H2O + Phosphatidylethanolamine (dihexadecanoyl, n-C16:0) => 2-Acyl-sn-glycero-3-phosphoethanolamine (n-C16:0) + H+ + Hexadecanoate (n-C16:0)  (periplasm)
   Genes: EcolC_4187
   MetaNetX MNXR102977

158. Phospholipase A1 (phosphatidylethanolamine, n-C16:1) (periplasm)
   H2O + Phosphatidylethanolamine (dihexadec-9enoyl, n-C16:1) => 2-Acyl-sn-glycero-3-phosphoethanolamine (n-C16:1) + H+ + Hexadecenoate (n-C16:1)  (periplasm)
   Genes: EcolC_4187
   MetaNetX MNXR102978

159. Phospholipase A1 (phosphatidylethanolamine, n-C18:0) (periplasm), EC 3.1.1.32
   H2O + Phosphatidylethanolamine (dioctadecanoyl, n-C18:0) => 2-Acyl-sn-glycero-3-phosphoethanolamine (n-C18:0) + H+ + Octadecanoate (n-C18:0)  (periplasm)
   Genes: EcolC_4187
   MetaNetX MNXR102979

160. Phospholipase A1 (phosphatidylethanolamine, n-C18:1) (periplasm)
   H2O + Phosphatidylethanolamine (dioctadec-11-enoyl, n-C18:1) => 2-Acyl-sn-glycero-3-phosphoethanolamine (n-C18:1) + H+ + Octadecenoate (n-C18:1)  (periplasm)
   Genes: EcolC_4187
   MetaNetX MNXR102980

161. Phosphatidylglycerol phosphate phosphatase (periplasm, n-C14:0), EC 3.1.3.27
   H2O + Phosphatidylglycerophosphate (didodecanoyl, n-C12:0) => Phosphatidylglycerol (didodecanoyl, n-C12:0) + Phosphate  (periplasm)
   Genes: EcolC_3215 or EcolC_2348
   MetaNetX MNXR102560

162. Cardiolipin synthase (periplasmic, n-C12:0)
   2 Phosphatidylglycerol (didodecanoyl, n-C12:0) <=> Cardiolipin (tetradodecanoyl, n-C12:0) + Glycerol  (periplasm)
   Genes: EcolC_2854 or EcolC_2379
   MetaNetX MNXR96781

163. Cardiolipin hydrolase (periplasm, n-C12:0)
   Cardiolipin (tetradodecanoyl, n-C12:0) + H2O => H+ + 1,2-didodecanoyl-sn-glycerol 3-phosphate + Phosphatidylglycerol (didodecanoyl, n-C12:0)  (periplasm)
   MetaNetX MNXR96774

164. Phosphatidate phosphatase (periplasmic, n-C12:0)
   H2O + 1,2-didodecanoyl-sn-glycerol 3-phosphate => 1,2-Diacyl-sn-glycerol (didodecanoyl, n-C12:0) + Phosphate  (periplasm)
   Genes: EcolC_2348
   MetaNetX MNXR102347

165. Phospholipase A1 (phosphatidate, n-C12:0) (periplasm), EC 3.1.1.32
   H2O + 1,2-didodecanoyl-sn-glycerol 3-phosphate => 2-dodecanoyl-sn-glycerol 3-phosphate + Dodecanoate (n-C12:0)  (periplasm)
   Genes: EcolC_4187
   MetaNetX MNXR102967

166. Phospholipase A2 (phosphatidate, n-C12:0) (periplasm), EC 3.1.1.4
   H2O + 1,2-didodecanoyl-sn-glycerol 3-phosphate => 1-dodecanoyl-sn-glycerol 3-phosphate + Dodecanoate (n-C12:0) + H+  (periplasm)
   Genes: EcolC_4187
   MetaNetX MNXR102989

167. Lysophospholipase L1 (2-acylglycerophosphotidate, n-C12:0) (periplasm), EC 3.1.1.5
   1-dodecanoyl-sn-glycerol 3-phosphate + H2O => Dodecanoate (n-C12:0) + Glycerol 3-phosphate + H+  (periplasm)
   Genes: EcolC_3122
   MetaNetX MNXR101141

168. Phospholipase A1 (phosphatidylglycerol, n-C12:0) (periplasm)
   H2O + Phosphatidylglycerol (didodecanoyl, n-C12:0) => 2-Acyl-sn-glycero-3-phosphoglycerol (n-C12:0) + Dodecanoate (n-C12:0) + H+  (periplasm)
   Genes: EcolC_4187
   MetaNetX MNXR102981

169. Phospholipase A2 (phosphatidylglycerol, n-C12:0) (periplasm)
   H2O + Phosphatidylglycerol (didodecanoyl, n-C12:0) => 1-Acyl-sn-glycero-3-phosphoglycerol (n-C12:0) + Dodecanoate (n-C12:0) + H+  (periplasm)
   Genes: EcolC_4187
   MetaNetX MNXR103003

170. Lysophospholipase L1 (2-acylglycerophosphoglycerol, n-C12:0) (periplasm)
   1-Acyl-sn-glycero-3-phosphoglycerol (n-C12:0) + H2O => Dodecanoate (n-C12:0) + Glycerophosphoglycerol + H+  (periplasm)
   Genes: EcolC_3122
   MetaNetX MNXR101155

171. Glycerophosphodiester phosphodiesterase (Glycerophosphoglycerol), EC 3.1.4.46
   Glycerophosphoglycerol + H2O => Glycerol 3-phosphate + Glycerol + H+  (periplasm)
   Genes: EcolC_1412
   MetaNetX MNXR100413

172. Cardiolipin synthase (periplasmic, n-C14:0)
   2 Phosphatidylglycerol (ditetradecanoyl, n-C14:0) <=> Cardiolipin (tetratetradecanoyl, n-C14:0) + Glycerol  (periplasm)
   Genes: EcolC_2379 or EcolC_2854
   MetaNetX MNXR96782

173. Cardiolipin hydrolase (periplasm, n-C14:0)
   Cardiolipin (tetratetradecanoyl, n-C14:0) + H2O => H+ + 1,2-ditetradecanoyl-sn-glycerol 3-phosphate + Phosphatidylglycerol (ditetradecanoyl, n-C14:0)  (periplasm)
   MetaNetX MNXR96775

174. Phosphatidate phosphatase (periplasmic, n-C14:0)
   H2O + 1,2-ditetradecanoyl-sn-glycerol 3-phosphate => 1,2-Diacyl-sn-glycerol (ditetradecanoyl, n-C14:0) + Phosphate  (periplasm)
   Genes: EcolC_2348
   MetaNetX MNXR102348

175. Phospholipase A1 (phosphatidate, n-C14:0) (periplasm), EC 3.1.1.32
   H2O + 1,2-ditetradecanoyl-sn-glycerol 3-phosphate => 2-tetradecanoyl-sn-glycerol 3-phosphate + Tetradecanoate (n-C14:0)  (periplasm)
   Genes: EcolC_4187
   MetaNetX MNXR102968

176. Phospholipase A2 (phosphatidate, n-C14:0) (periplasm), EC 3.1.1.4
   H2O + 1,2-ditetradecanoyl-sn-glycerol 3-phosphate => 1-tetradecanoyl-sn-glycerol 3-phosphate + H+ + Tetradecanoate (n-C14:0)  (periplasm)
   Genes: EcolC_4187
   MetaNetX MNXR102990

177. Lysophospholipase L1 (2-acylglycerophosphotidate, n-C14:0) (periplasm), EC 3.1.1.5
   1-tetradecanoyl-sn-glycerol 3-phosphate + H2O => Glycerol 3-phosphate + H+ + Tetradecanoate (n-C14:0)  (periplasm)
   Genes: EcolC_3122
   MetaNetX MNXR101142

178. Phospholipase A1 (phosphatidylglycerol, n-C14:0) (periplasm)
   H2O + Phosphatidylglycerol (ditetradecanoyl, n-C14:0) => 2-Acyl-sn-glycero-3-phosphoglycerol (n-C14:0) + H+ + Tetradecanoate (n-C14:0)  (periplasm)
   Genes: EcolC_4187
   MetaNetX MNXR102982

179. Phospholipase A2 (phosphatidylglycerol, n-C14:0) (periplasm)
   H2O + Phosphatidylglycerol (ditetradecanoyl, n-C14:0) => 1-Acyl-sn-glycero-3-phosphoglycerol (n-C14:0) + H+ + Tetradecanoate (n-C14:0)  (periplasm)
   Genes: EcolC_4187
   MetaNetX MNXR103004

180. Lysophospholipase L1 (2-acylglycerophosphoglycerol, n-C14:0) (periplasm)
   1-Acyl-sn-glycero-3-phosphoglycerol (n-C14:0) + H2O => Glycerophosphoglycerol + H+ + Tetradecanoate (n-C14:0)  (periplasm)
   Genes: EcolC_3122
   MetaNetX MNXR101156

181. Cardiolipin synthase (periplasmic, n-C14:1)
   2 Phosphatidylglycerol (ditetradec-7-enoyl, n-C14:1) <=> Cardiolipin (tetratetradec-7-enoyl, n-C14:1) + Glycerol  (periplasm)
   Genes: EcolC_2854 or EcolC_2379
   MetaNetX MNXR96783

182. Cardiolipin hydrolase (periplasm, n-C14:1)
   Cardiolipin (tetratetradec-7-enoyl, n-C14:1) + H2O => H+ + 1,2-ditetradec-7-enoyl-sn-glycerol 3-phosphate + Phosphatidylglycerol (ditetradec-7-enoyl, n-C14:1)  (periplasm)
   MetaNetX MNXR96776

183. Phosphatidate phosphatase (periplasmic, n-C14:1)
   H2O + 1,2-ditetradec-7-enoyl-sn-glycerol 3-phosphate => 1,2-Diacyl-sn-glycerol (ditetradec-7-enoyl, n-C14:1) + Phosphate  (periplasm)
   Genes: EcolC_2348
   MetaNetX MNXR102349

184. Phospholipase A1 (phosphatidate, n-C14:1) (periplasm), EC 3.1.1.32
   H2O + 1,2-ditetradec-7-enoyl-sn-glycerol 3-phosphate => 2-tetradec-7-enoyl-sn-glycerol 3-phosphate + Tetradecenoate (n-C14:1)  (periplasm)
   Genes: EcolC_4187
   MetaNetX MNXR102969

185. Phospholipase A2 (phosphatidate, n-C14:1) (periplasm), EC 3.1.1.4
   H2O + 1,2-ditetradec-7-enoyl-sn-glycerol 3-phosphate => 1-tetradec-7-enoyl-sn-glycerol 3-phosphate + H+ + Tetradecenoate (n-C14:1)  (periplasm)
   Genes: EcolC_4187
   MetaNetX MNXR102991

186. Lysophospholipase L1 (2-acylglycerophosphotidate, n-C14:1) (periplasm), EC 3.1.1.5
   1-tetradec-7-enoyl-sn-glycerol 3-phosphate + H2O => Glycerol 3-phosphate + H+ + Tetradecenoate (n-C14:1)  (periplasm)
   Genes: EcolC_3122
   MetaNetX MNXR101143

187. Phospholipase A1 (phosphatidylglycerol, n-C14:1) (periplasm)
   H2O + Phosphatidylglycerol (ditetradec-7-enoyl, n-C14:1) => 2-Acyl-sn-glycero-3-phosphoglycerol (n-C14:1) + H+ + Tetradecenoate (n-C14:1)  (periplasm)
   Genes: EcolC_4187
   MetaNetX MNXR102983

188. Phospholipase A2 (phosphatidylglycerol, n-C14:1) (periplasm)
   H2O + Phosphatidylglycerol (ditetradec-7-enoyl, n-C14:1) => 1-Acyl-sn-glycero-3-phosphoglycerol (n-C14:1) + H+ + Tetradecenoate (n-C14:1)  (periplasm)
   Genes: EcolC_4187
   MetaNetX MNXR103005

189. Lysophospholipase L1 (2-acylglycerophosphoglycerol, n-C14:1) (periplasm)
   1-Acyl-sn-glycero-3-phosphoglycerol (n-C14:1) + H2O => Glycerophosphoglycerol + H+ + Tetradecenoate (n-C14:1)  (periplasm)
   Genes: EcolC_3122
   MetaNetX MNXR101157

190. Cardiolipin synthase (periplasmic, n-C16:0)
   2 Phosphatidylglycerol (dihexadecanoyl, n-C16:0) <=> Cardiolipin (tetrahexadecanoyl, n-C16:0) + Glycerol  (periplasm)
   Genes: EcolC_2854 or EcolC_2379
   MetaNetX MNXR96784

191. Cardiolipin hydrolase (periplasm, n-C16:0)
   Cardiolipin (tetrahexadecanoyl, n-C16:0) + H2O => H+ + 1,2-dihexadecanoyl-sn-glycerol 3-phosphate + Phosphatidylglycerol (dihexadecanoyl, n-C16:0)  (periplasm)
   MetaNetX MNXR96777

192. Phosphatidate phosphatase (periplasmic, n-C16:0), EC 3.1.3.4
   H2O + 1,2-dihexadecanoyl-sn-glycerol 3-phosphate => 1,2-Diacyl-sn-glycerol (dihexadecanoyl, n-C16:0) + Phosphate  (periplasm)
   Genes: EcolC_2348
   MetaNetX MNXR102350

193. Phospholipase A1 (phosphatidate, n-C16:0) (periplasm), EC 3.1.1.32
   H2O + 1,2-dihexadecanoyl-sn-glycerol 3-phosphate => 2-hexadecanoyl-sn-glycerol 3-phosphate + Hexadecanoate (n-C16:0)  (periplasm)
   Genes: EcolC_4187
   MetaNetX MNXR102970

194. Phospholipase A2 (phosphatidate, n-C16:0) (periplasm), EC 3.1.1.4
   H2O + 1,2-dihexadecanoyl-sn-glycerol 3-phosphate => 1-hexadecanoyl-sn-glycerol 3-phosphate + H+ + Hexadecanoate (n-C16:0)  (periplasm)
   Genes: EcolC_4187
   MetaNetX MNXR102992

195. Lysophospholipase L1 (2-acylglycerophosphotidate, n-C16:0) (periplasm), EC 3.1.1.5
   1-hexadecanoyl-sn-glycerol 3-phosphate + H2O => Glycerol 3-phosphate + H+ + Hexadecanoate (n-C16:0)  (periplasm)
   Genes: EcolC_3122
   MetaNetX MNXR101144

196. Phospholipase A1 (phosphatidylglycerol, n-C16:0) (periplasm)
   H2O + Phosphatidylglycerol (dihexadecanoyl, n-C16:0) => 2-Acyl-sn-glycero-3-phosphoglycerol (n-C16:0) + H+ + Hexadecanoate (n-C16:0)  (periplasm)
   Genes: EcolC_4187
   MetaNetX MNXR102984

197. Phospholipase A2 (phosphatidylglycerol, n-C16:0) (periplasm)
   H2O + Phosphatidylglycerol (dihexadecanoyl, n-C16:0) => 1-Acyl-sn-glycero-3-phosphoglycerol (n-C16:0) + H+ + Hexadecanoate (n-C16:0)  (periplasm)
   Genes: EcolC_4187
   MetaNetX MNXR103006

198. Lysophospholipase L1 (2-acylglycerophosphoglycerol, n-C16:0) (periplasm)
   1-Acyl-sn-glycero-3-phosphoglycerol (n-C16:0) + H2O => Glycerophosphoglycerol + H+ + Hexadecanoate (n-C16:0)  (periplasm)
   Genes: EcolC_3122
   MetaNetX MNXR101158

199. Cardiolipin synthase (periplasmic, n-C16:1)
   2 Phosphatidylglycerol (dihexadec-9-enoyl, n-C16:1) <=> Cardiolipin (tetrahexadec-9-enoyl, n-C16:1) + Glycerol  (periplasm)
   Genes: EcolC_2379 or EcolC_2854
   MetaNetX MNXR96786

200. Cardiolipin hydrolase (periplasm, n-C16:1)
   Cardiolipin (tetrahexadec-9-enoyl, n-C16:1) + H2O => H+ + 1,2-dihexadec-9-enoyl-sn-glycerol 3-phosphate + Phosphatidylglycerol (dihexadec-9-enoyl, n-C16:1)  (periplasm)
   MetaNetX MNXR96778

201. Phosphatidate phosphatase (periplasmic, n-C16:1)
   H2O + 1,2-dihexadec-9-enoyl-sn-glycerol 3-phosphate => 1,2-Diacyl-sn-glycerol (dihexadec-9-enoyl, n-C16:1) + Phosphate  (periplasm)
   Genes: EcolC_2348
   MetaNetX MNXR102353

202. Phospholipase A1 (phosphatidate, n-C16:1) (periplasm)
   H2O + 1,2-dihexadec-9-enoyl-sn-glycerol 3-phosphate => 2-hexadec-9-enoyl-sn-glycerol 3-phosphate + Hexadecenoate (n-C16:1)  (periplasm)
   Genes: EcolC_4187
   MetaNetX MNXR102971

203. Phospholipase A2 (phosphatidate, n-C16:1) (periplasm)
   H2O + 1,2-dihexadec-9-enoyl-sn-glycerol 3-phosphate => 1-hexadec-9-enoyl-sn-glycerol 3-phosphate + H+ + Hexadecenoate (n-C16:1)  (periplasm)
   Genes: EcolC_4187
   MetaNetX MNXR102993

204. Lysophospholipase L1 (2-acylglycerophosphotidate, n-C16:1) (periplasm)
   1-hexadec-9-enoyl-sn-glycerol 3-phosphate + H2O => Glycerol 3-phosphate + H+ + Hexadecenoate (n-C16:1)  (periplasm)
   Genes: EcolC_3122
   MetaNetX MNXR101145

205. Phospholipase A1 (phosphatidylglycerol, n-C16:1) (periplasm)
   H2O + Phosphatidylglycerol (dihexadec-9-enoyl, n-C16:1) => 2-Acyl-sn-glycero-3-phosphoglycerol (n-C16:1) + H+ + Hexadecenoate (n-C16:1)  (periplasm)
   Genes: EcolC_4187
   MetaNetX MNXR102985

206. Phospholipase A2 (phosphatidylglycerol, n-C16:1) (periplasm)
   H2O + Phosphatidylglycerol (dihexadec-9-enoyl, n-C16:1) => 1-Acyl-sn-glycero-3-phosphoglycerol (n-C16:1) + H+ + Hexadecenoate (n-C16:1)  (periplasm)
   Genes: EcolC_4187
   MetaNetX MNXR103007

207. Lysophospholipase L1 (2-acylglycerophosphoglycerol, n-C16:1) (periplasm)
   1-Acyl-sn-glycero-3-phosphoglycerol (n-C16:1) + H2O => Glycerophosphoglycerol + H+ + Hexadecenoate (n-C16:1)  (periplasm)
   Genes: EcolC_3122
   MetaNetX MNXR101159

208. Cardiolipin synthase (periplasmic, n-C18:0)
   2 Phosphatidylglycerol (dioctadecanoyl, n-C18:0) <=> Cardiolipin (tetraoctadecanoyl, n-C18:0) + Glycerol  (periplasm)
   Genes: EcolC_2854 or EcolC_2379
   MetaNetX MNXR96787

209. Cardiolipin hydrolase (periplasm, n-C18:0)
   Cardiolipin (tetraoctadecanoyl, n-C18:0) + H2O => H+ + 1,2-dioctadecanoyl-sn-glycerol 3-phosphate + Phosphatidylglycerol (dioctadecanoyl, n-C18:0)  (periplasm)
   MetaNetX MNXR96779

210. Phosphatidate phosphatase (periplasmic, n-C18:0)
   H2O + 1,2-dioctadecanoyl-sn-glycerol 3-phosphate => 1,2-Diacyl-sn-glycerol (dioctadecanoyl, n-C18:0) + Phosphate  (periplasm)
   Genes: EcolC_2348
   MetaNetX MNXR102354

211. Phospholipase A1 (phosphatidate, n-C18:0) (periplasm), EC 3.1.1.32
   H2O + 1,2-dioctadecanoyl-sn-glycerol 3-phosphate => 2-octadecanoyl-sn-glycerol 3-phosphate + Octadecanoate (n-C18:0)  (periplasm)
   Genes: EcolC_4187
   MetaNetX MNXR102972

212. Phospholipase A2 (phosphatidate, n-C18:0) (periplasm), EC 3.1.1.4
   H2O + 1,2-dioctadecanoyl-sn-glycerol 3-phosphate => 1-octadecanoyl-sn-glycerol 3-phosphate + H+ + Octadecanoate (n-C18:0)  (periplasm)
   Genes: EcolC_4187
   MetaNetX MNXR102994

213. Lysophospholipase L1 (2-acylglycerophosphotidate, n-C18:0) (periplasm), EC 3.1.1.5
   1-octadecanoyl-sn-glycerol 3-phosphate + H2O => Glycerol 3-phosphate + H+ + Octadecanoate (n-C18:0)  (periplasm)
   Genes: EcolC_3122
   MetaNetX MNXR101146

214. Phospholipase A1 (phosphatidylglycerol, n-C18:0) (periplasm)
   H2O + Phosphatidylglycerol (dioctadecanoyl, n-C18:0) => 2-Acyl-sn-glycero-3-phosphoglycerol (n-C18:0) + H+ + Octadecanoate (n-C18:0)  (periplasm)
   Genes: EcolC_4187
   MetaNetX MNXR102986

215. Phospholipase A2 (phosphatidylglycerol, n-C18:0) (periplasm)
   H2O + Phosphatidylglycerol (dioctadecanoyl, n-C18:0) => 1-Acyl-sn-glycero-3-phosphoglycerol (n-C18:0) + H+ + Octadecanoate (n-C18:0)  (periplasm)
   Genes: EcolC_4187
   MetaNetX MNXR103008

216. Lysophospholipase L1 (2-acylglycerophosphoglycerol, n-C18:0) (periplasm)
   1-Acyl-sn-glycero-3-phosphoglycerol (n-C18:0) + H2O => Glycerophosphoglycerol + H+ + Octadecanoate (n-C18:0)  (periplasm)
   Genes: EcolC_3122
   MetaNetX MNXR101160

217. Cardiolipin synthase (periplasmic, n-C18:1)
   2 Phosphatidylglycerol (dioctadec-11-enoyl, n-C18:1) <=> Cardiolipin (tetraoctadec-11-enoyl, n-C18:1) + Glycerol  (periplasm)
   Genes: EcolC_2854 or EcolC_2379
   MetaNetX MNXR96788

218. Cardiolipin hydrolase (periplasm, n-C18:1)
   Cardiolipin (tetraoctadec-11-enoyl, n-C18:1) + H2O => H+ + 1,2-dioctadec-11-enoyl-sn-glycerol 3-phosphate + Phosphatidylglycerol (dioctadec-11-enoyl, n-C18:1)  (periplasm)
   MetaNetX MNXR96780

219. Phosphatidate phosphatase (periplasmic, n-C18:1)
   H2O + 1,2-dioctadec-11-enoyl-sn-glycerol 3-phosphate => 1,2-Diacyl-sn-glycerol (dioctadec-11-enoyl, n-C18:1) + Phosphate  (periplasm)
   Genes: EcolC_2348
   MetaNetX MNXR102356

220. Phospholipase A1 (phosphatidate, n-C18:1) (periplasm)
   H2O + 1,2-dioctadec-11-enoyl-sn-glycerol 3-phosphate => 2-octadec-11-enoyl-sn-glycerol 3-phosphate + Octadecenoate (n-C18:1)  (periplasm)
   Genes: EcolC_4187
   MetaNetX MNXR102973

221. Phospholipase A2 (phosphatidate, n-C18:1) (periplasm)
   H2O + 1,2-dioctadec-11-enoyl-sn-glycerol 3-phosphate => 1-octadec-11-enoyl-sn-glycerol 3-phosphate + H+ + Octadecenoate (n-C18:1)  (periplasm)
   Genes: EcolC_4187
   MetaNetX MNXR102995

222. Lysophospholipase L1 (2-acylglycerophosphotidate, n-C18:1) (periplasm)
   1-octadec-11-enoyl-sn-glycerol 3-phosphate + H2O => Glycerol 3-phosphate + H+ + Octadecenoate (n-C18:1)  (periplasm)
   Genes: EcolC_3122
   MetaNetX MNXR101147

223. Phospholipase A1 (phosphatidylglycerol, n-C18:1) (periplasm)
   H2O + Phosphatidylglycerol (dioctadec-11-enoyl, n-C18:1) => 2-Acyl-sn-glycero-3-phosphoglycerol (n-C18:1) + H+ + Octadecenoate (n-C18:1)  (periplasm)
   Genes: EcolC_4187
   MetaNetX MNXR102987

224. Phospholipase A2 (phosphatidylglycerol, n-C18:1) (periplasm)
   H2O + Phosphatidylglycerol (dioctadec-11-enoyl, n-C18:1) => 1-Acyl-sn-glycero-3-phosphoglycerol (n-C18:1) + H+ + Octadecenoate (n-C18:1)  (periplasm)
   Genes: EcolC_4187
   MetaNetX MNXR103009

225. Lysophospholipase L1 (2-acylglycerophosphoglycerol, n-C18:1) (periplasm)
   1-Acyl-sn-glycero-3-phosphoglycerol (n-C18:1) + H2O => Glycerophosphoglycerol + H+ + Octadecenoate (n-C18:1)  (periplasm)
   Genes: EcolC_3122
   MetaNetX MNXR101161

226. Phosphatidylglycerol phosphate phosphatase (periplasm, n-C14:0)
   H2O + Phosphatidylglycerophosphate (ditetradecanoyl, n-C14:0) => Phosphatidylglycerol (ditetradecanoyl, n-C14:0) + Phosphate  (periplasm)
   Genes: EcolC_3215 or EcolC_2348
   MetaNetX MNXR102561

227. Phosphatidylglycerol phosphate phosphatase (periplasm, n-C14:1)
   H2O + Phosphatidylglycerophosphate (ditetradec-7-enoyl, n-C14:1) => Phosphatidylglycerol (ditetradec-7-enoyl, n-C14:1) + Phosphate  (periplasm)
   Genes: EcolC_3215 or EcolC_2348
   MetaNetX MNXR102562

228. Phosphatidylglycerol phosphate phosphatase (periplasm, n-C16:0), EC 3.1.3.27
   H2O + Phosphatidylglycerophosphate (dihexadecanoyl, n-C16:0) => Phosphatidylglycerol (dihexadecanoyl, n-C16:0) + Phosphate  (periplasm)
   Genes: EcolC_3215 or EcolC_2348
   MetaNetX MNXR102563

229. Phosphatidylglycerol phosphate phosphatase (periplasm, n-C16:1), EC 3.1.3.27
   H2O + Phosphatidylglycerophosphate (dihexadec-9-enoyl, n-C16:1) => Phosphatidylglycerol (dihexadec-9-enoyl, n-C16:1) + Phosphate  (periplasm)
   Genes: EcolC_3215 or EcolC_2348
   MetaNetX MNXR102565

230. Phosphatidylglycerol phosphate phosphatase (periplasm, n-C18:0), EC 3.1.3.27
   H2O + Phosphatidylglycerophosphate (dioctadecanoyl, n-C18:0) => Phosphatidylglycerol (dioctadecanoyl, n-C18:0) + Phosphate  (periplasm)
   Genes: EcolC_3215 or EcolC_2348
   MetaNetX MNXR102566

231. Phospholipase A2 (phosphatidylethanolamine, n-C12:0) (periplasm)
   H2O + Phosphatidylethanolamine (didodecanoyl, n-C12:0) => 1-Acyl-sn-glycero-3-phosphoethanolamine (n-C12:0) + Dodecanoate (n-C12:0) + H+  (periplasm)
   Genes: EcolC_4187
   MetaNetX MNXR102996

232. Lysophospholipase L1 (2-acylglycerophosphoethanolamine, n-C12:0) (periplasm)
   1-Acyl-sn-glycero-3-phosphoethanolamine (n-C12:0) + H2O => Dodecanoate (n-C12:0) + Sn-Glycero-3-phosphoethanolamine + H+  (periplasm)
   Genes: EcolC_3122
   MetaNetX MNXR101148

233. Glycerophosphodiester phosphodiesterase (Glycerophosphoethanolamine), EC 3.1.4.46, 3.1.4.2
   Sn-Glycero-3-phosphoethanolamine + H2O => Ethanolamine + Glycerol 3-phosphate + H+  (periplasm)
   Genes: EcolC_1412
   Rhea 29320, 29322; KEGG R01470; MetaNetX MNXR100411

234. Phosphatidylglycerol phosphate phosphatase (periplasm, n-C18:1), EC 3.1.3.27
   H2O + Phosphatidylglycerophosphate (dioctadec-11-enoyl, n-C18:1) => Phosphatidylglycerol (dioctadec-11-enoyl, n-C18:1) + Phosphate  (periplasm)
   Genes: EcolC_3215 or EcolC_2348
   MetaNetX MNXR102567

235. Phospholipase A2 (phosphatidylethanolamine, n-C14:0) (periplasm)
   H2O + Phosphatidylethanolamine (ditetradecanoyl, n-C14:0) => 1-Acyl-sn-glycero-3-phosphoethanolamine (n-C14:0) + H+ + Tetradecanoate (n-C14:0)  (periplasm)
   Genes: EcolC_4187
   MetaNetX MNXR102997

236. Lysophospholipase L1 (2-acylglycerophosphoethanolamine, n-C14:0) (periplasm)
   1-Acyl-sn-glycero-3-phosphoethanolamine (n-C14:0) + H2O => Sn-Glycero-3-phosphoethanolamine + H+ + Tetradecanoate (n-C14:0)  (periplasm)
   Genes: EcolC_3122
   MetaNetX MNXR101149

237. Phospholipase A2 (phosphatidylethanolamine, n-C14:1) (periplasm)
   H2O + Phosphatidylethanolamine (ditetradec-7-enoyl, n-C14:1) => 1-Acyl-sn-glycero-3-phosphoethanolamine (n-C14:1) + H+ + Tetradecenoate (n-C14:1)  (periplasm)
   Genes: EcolC_4187
   MetaNetX MNXR102998

238. Lysophospholipase L1 (2-acylglycerophosphoethanolamine, n-C14:1) (periplasm)
   1-Acyl-sn-glycero-3-phosphoethanolamine (n-C14:1) + H2O => Sn-Glycero-3-phosphoethanolamine + H+ + Tetradecenoate (n-C14:1)  (periplasm)
   Genes: EcolC_3122
   MetaNetX MNXR101150

239. Phospholipase A2 (phosphatidylethanolamine, n-C16:0) (periplasm)
   H2O + Phosphatidylethanolamine (dihexadecanoyl, n-C16:0) => 1-Acyl-sn-glycero-3-phosphoethanolamine (n-C16:0) + H+ + Hexadecanoate (n-C16:0)  (periplasm)
   Genes: EcolC_4187
   MetaNetX MNXR102999

240. Lysophospholipase L1 (2-acylglycerophosphoethanolamine, n-C16:0) (periplasm)
   1-Acyl-sn-glycero-3-phosphoethanolamine (n-C16:0) + H2O => Sn-Glycero-3-phosphoethanolamine + H+ + Hexadecanoate (n-C16:0)  (periplasm)
   Genes: EcolC_3122
   Rhea 40891, 40893; MetaNetX MNXR101151

241. Phospholipase A2 (phosphatidylethanolamine, n-C16:1) (periplasm)
   H2O + Phosphatidylethanolamine (dihexadec-9enoyl, n-C16:1) => 1-Acyl-sn-glycero-3-phosphoethanolamine (n-C16:1) + H+ + Hexadecenoate (n-C16:1)  (periplasm)
   Genes: EcolC_4187
   MetaNetX MNXR103000

242. Lysophospholipase L1 (2-acylglycerophosphoethanolamine, n-C16:1) (periplasm)
   1-Acyl-sn-glycero-3-phosphoethanolamine (n-C16:1) + H2O => Sn-Glycero-3-phosphoethanolamine + H+ + Hexadecenoate (n-C16:1)  (periplasm)
   Genes: EcolC_3122
   MetaNetX MNXR101152

243. Phospholipase A2 (phosphatidylethanolamine, n-C18:0) (periplasm)
   H2O + Phosphatidylethanolamine (dioctadecanoyl, n-C18:0) => 1-Acyl-sn-glycero-3-phosphoethanolamine (n-C18:0) + H+ + Octadecanoate (n-C18:0)  (periplasm)
   Genes: EcolC_4187
   MetaNetX MNXR143296

244. Lysophospholipase L1 (2-acylglycerophosphoethanolamine, n-C18:0) (periplasm)
   1-Acyl-sn-glycero-3-phosphoethanolamine (n-C18:0) + H2O => Sn-Glycero-3-phosphoethanolamine + H+ + Octadecanoate (n-C18:0)  (periplasm)
   Genes: EcolC_3122
   MetaNetX MNXR143196

245. Phospholipase A2 (phosphatidylethanolamine, n-C18:1) (periplasm)
   H2O + Phosphatidylethanolamine (dioctadec-11-enoyl, n-C18:1) => 1-Acyl-sn-glycero-3-phosphoethanolamine (n-C18:1) + H+ + Octadecenoate (n-C18:1)  (periplasm)
   Genes: EcolC_4187
   MetaNetX MNXR103002

246. Lysophospholipase L1 (2-acylglycerophosphoethanolamine, n-C18:1) (periplasm)
   1-Acyl-sn-glycero-3-phosphoethanolamine (n-C18:1) + H2O => Sn-Glycero-3-phosphoethanolamine + H+ + Octadecenoate (n-C18:1)  (periplasm)
   Genes: EcolC_3122
   MetaNetX MNXR101154